Relations of Homo sapiens CLEC20A in Comparative Toxicogenomics Database, through Pathway Commons

CLEC20A is affected by permethrin [PMID 37047231].